enabled by TAT2 Scer
Organism: Saccharomyces cerevisiae S288C
Type: Gene Ontology causal activity model
Gene products: TAT2

Activities:
1. high-affinity tryptophan transmembrane transporter activity, enabled by TAT2 [mutant phenotype: PMID 35031272]
   occurs in: eisosome [PMID 35031272]
   part of: tryptophan transport [PMID 35031272]